EC 2.6.1.121: 8-amino-7-oxononanoate carboxylating dehydrogenase

Reaction catalysed:
- (8S)-8-amino-7-oxononanoate + L-lysyl-[protein] + CO2 = (7R,8S)-8-amino-7-(carboxyamino)nonanoate + (S)-2-amino-6-oxohexanoyl-[protein] + 2 H(+)
Comments:
- The enzyme, which participates in biotin biosynthesis, is found in haloarchaea and some cyanobacteria.
- It forms a conjugant between (7R,8S)-8-amino-7-oxononanoate and an internal lysine residue and catalyzes multiple reactions, including a reduction, a carboxylation of the epsilon-amino group of the lysine residue, and an oxidative cleavage of the conjugate to release (7R,8S)-8-amino-7-(carboxyamino)nonanoate.
- During this process the lysine residue serves as an amino donor and is converted to (S)-2-amino-6-oxohexanoate, resulting in inactivation of the enzyme following a single turnover. cf. EC 2.6.1.105.
Class: Transferases (EC 2.-.-.-) > Transferring nitrogenous groups (EC 2.6.-.-) > Transaminases (EC 2.6.1.-)
Rhea reactions: (8S)-8-amino-7-oxononanoate + L-lysyl-[protein] + CO2 = (7R,8S)-8-amino-7-(carboxyamino)nonanoate + (S)-2-amino-6-oxohexanoyl-[protein] + 2 H(+) (RHEA:63660)
Pathways recorded on its proteins:
- Cofactor biosynthesis; biotin biosynthesis (2)

Swiss-Prot proteins (2 in 2 organisms):
- Haloferax mediterranei (strain ATCC 33500 / DSM 1411 / JCM 8866 / NBRC 14739 / NCIMB 2177 / R-4) (Halobacterium mediterranei): bioU (I3R9K3)
- Synechocystis sp. (strain ATCC 27184 / PCC 6803 / Kazusa): bioU (Q55650)
